Reaction: ADP + D-Glucose <-> AMP + D-Glucose 6-phosphate (SABIO-RK)

Homo sapiens: ADP-specific glucokinase (EC 2.7.1.147), ADPGK (Q9BRR6). Source: Structural basis for ADP-dependent glucokinase inhibition by 8-bromo-substituted adenosine nucleotide (PMID 29784881).
  D-Glucose + ADP => AMP + D-Glucose 6-phosphate; recombinant; 37 °C; concentration(D-Glucose) 0.0005 M, concentration(ADP) 0 to 0.001 M, Km(ADP) 0.00012 ± 1e-05 M
  ADP + D-Glucose => D-Glucose 6-phosphate + AMP; recombinant; 37 °C; concentration(D-Glucose) 0 to 0.002 M, Km(D-Glucose) 0.00015 ± 2.5e-05 M, concentration(ADP) 0.0005 M
  D-Glucose + ADP => D-Glucose 6-phosphate + AMP; inhibited by 8-Bromo-AMP; rate law Competitive inhibition; recombinant; 37 °C; concentration(8-Bromo-AMP) 0 to 0.001 M, concentration(ADP) 0 to 0.0015 M, Ki(8-Bromo-AMP) 0.00027 ± 3e-05 M, concentration(D-Glucose) 0.0005 M
  ADP + D-Glucose => AMP + D-Glucose 6-phosphate; inhibited by 8-Bromo-AMP
Mus musculus: ADP-specific glucokinase (EC 2.7.1.147).
  D-Glucose + ADP => D-Glucose 6-phosphate + AMP; rate law Michaelis-Menten; recombinant; pH 7, 37 °C; concentration(D-Glucose) 0 to 0.00035 M, Km(D-Glucose) 9.6e-05 M
  D-Glucose + ADP => AMP + D-Glucose 6-phosphate; rate law Michaelis-Menten; recombinant; pH 7, 37 °C; concentration(ADP) 0 to 0.0008 M, Km(ADP) 0.00028 M
  D-Glucose + ADP => AMP + D-Glucose 6-phosphate; rate law Michaelis-Menten; recombinant; pH 7, 37 °C; Km(ADP) 0.0044 M
Pyrococcus horikoshii: ADP-specific glucokinase (EC 2.7.1.147), glkA (O58328). Source: Structural basis for ADP-dependent glucokinase inhibition by 8-bromo-substituted adenosine nucleotide (PMID 29784881).
  D-Glucose + ADP => D-Glucose 6-phosphate + AMP; recombinant; 37 °C; concentration(D-Glucose) 0.0005 M, concentration(ADP) 0 to 0.001 M, Km(ADP) 0.00013 ± 2.5e-05 M
  ADP + D-Glucose => AMP + D-Glucose 6-phosphate; recombinant; 37 °C; Km(D-Glucose) 0.00064 ± 0.0001 M, concentration(D-Glucose) 0 to 0.003 M, concentration(ADP) 0.0005 M
  ADP + D-Glucose => AMP + D-Glucose 6-phosphate; inhibited by 8-Bromo-AMP; rate law Competitive inhibition; recombinant; 37 °C; Ki(8-Bromo-AMP) 0.00016 ± 1.6e-05 M, concentration(8-Bromo-AMP) 0 to 0.002 M, concentration(ADP) 0 to 0.001 M
  ADP + D-Glucose => D-Glucose 6-phosphate + AMP
  ADP + D-Glucose => AMP + D-Glucose 6-phosphate
  ADP + D-Glucose => AMP + D-Glucose 6-phosphate; inhibited by 8-Bromo-AMP
  D-Glucose + ADP => AMP + D-Glucose 6-phosphate; inhibited by 8-Bromo-AMP
  ADP + D-Glucose => D-Glucose 6-phosphate + AMP; inhibited by 8-Bromo-AMP